JDP2 (Jun dimerization protein 2)
Homo sapiens, CollecTRI

Content: signed transcription factor to target gene interactions collected from curated and text-mined resources

Activated targets (2):
- CDKN2A (cyclin dependent kinase inhibitor 2A): ExTRI, GEREDB, NTNU curated; PMID 19233846
- CTSK (cathepsin K): ExTRI, GEREDB; PMID 12707301

Repressed targets (5):
- ATF3 (activating transcription factor 3): ExTRI, NTNU curated, TRRUST; PMID 19233874, 22989952
- CCNA2 (cyclin A2): ExTRI, NTNU curated; PMID 20802531
- CCND1 (cyclin D1): GEREDB; PMID 14627710
- CEBPD (CCAAT enhancer binding protein delta): ExTRI, GEREDB; PMID 17464331, 21197464
- DDIT3 (DNA damage inducible transcript 3): ExTRI, TRRUST; PMID 18396163

Targets with no sign in the literature, counted as activated by default (26):
- VIM (vimentin): ExTRI; PMID 20139074
- IGFBP7 (insulin like growth factor binding protein 7): ExTRI; PMID 11250901
- MT1A (metallothionein 1A): ExTRI; PMID 20139074
- CDKN2B (cyclin dependent kinase inhibitor 2B): ExTRI; PMID 19233846
- IGBP1 (immunoglobulin binding protein 1): ExTRI; PMID 7494274
- JUN (Jun proto-oncogene, AP-1 transcription factor subunit): ExTRI; PMID 12052888, 12903123, 20950777, 9580095
- CSF1R (colony stimulating factor 1 receptor): ExTRI; PMID 15304350, 18281035
- CARM1 (coactivator associated arginine methyltransferase 1): ExTRI; PMID 22723830
- MEST (mesoderm specific transcript): ExTRI; PMID 18923144
- PLXNA2 (plexin A2): ExTRI; PMID 22926646
- S100A9 (S100 calcium binding protein A9): ExTRI; PMID 12167632
- ATF2 (activating transcription factor 2): ExTRI; PMID 12903123
- CASR (calcium sensing receptor): ExTRI; PMID 18287084
- CD40 (CD40 molecule): ExTRI; PMID 12707301
- APEH (acylaminoacyl-peptide hydrolase): ExTRI; PMID 18396163
- SRC (SRC proto-oncogene, non-receptor tyrosine kinase): ExTRI; PMID 15983373
- PON2 (paraoxonase 2): ExTRI; PMID 15544923
- CREBBP (CREB binding lysine acetyltransferase): ExTRI; PMID 12101239
- POMC (proopiomelanocortin): ExTRI; PMID 19321449
- PLXNB2 (plexin B2): ExTRI; PMID 16173081, 18281035
- ACP5 (acid phosphatase 5, tartrate resistant): ExTRI; PMID 12707301
- TP53 (tumor protein p53): ExTRI; PMID 11287607, 25026555
- POLI (DNA polymerase iota): ExTRI; PMID 10339547, 11250901, 16358415
- LGALS1 (galectin 1): ExTRI; PMID 10085088
- KAT2B (lysine acetyltransferase 2B): ExTRI; PMID 14510502
- TNF (tumor necrosis factor): ExTRI; PMID 9742085
